Equation: guanosine(2445) in 23S rRNA + S-adenosyl-L-methionine = N(2)-methylguanosine(2445) in 23S rRNA + S-adenosyl-L-homocysteine + H(+)
Left side:
- guanosine(2445) in 23S rRNA: GENERIC:10215; reactive part GMP residue (CHEBI:74269, position 2445)
- S-adenosyl-L-methionine [S-adenosyl-L-methionine zwitterion]: CHEBI:59789; formula C15H23N6O5S, charge 1; SMILES C[S+](CC[C@H]([NH3+])C(=O)[O-])C[C@H]1O[C@@H](n2cnc3c(N)ncnc32)[C@H](O)[C@@H]1O
Right side:
- N(2)-methylguanosine(2445) in 23S rRNA: GENERIC:10216; reactive part N(2)-methylguanosine 5'-monophosphate residue (CHEBI:74481, position 2445)
- S-adenosyl-L-homocysteine [S-adenosyl-L-homocysteine zwitterion]: CHEBI:57856; formula C14H20N6O5S, charge 0; SMILES Nc1ncnc2c1ncn2[C@@H]1O[C@H](CSCC[C@H]([NH3+])C(=O)[O-])[C@@H](O)[C@H]1O
- H(+) [hydron]: CHEBI:15378; formula H, charge 1; SMILES [H+]
Reaction SMILES (left to right): *O[C@H]1[C@@H](O)[C@H](N2C=NC3=C2N=C(N)NC3=O)O[C@@H]1COP(*)(=O)[O-].C[S+](CC[C@H]([NH3+])C(=O)[O-])C[C@H]1O[C@@H](N2C=NC3=C2N=CN=C3N)[C@H](O)[C@@H]1O>>*O[C@H]1[C@@H](O)[C@H](N2C=NC3=C2N=C(NC)NC3=O)O[C@@H]1COP(*)(=O)[O-].NC1=NC=NC2=C1N=CN2[C@@H]1O[C@H](CSCC[C@H]([NH3+])C(=O)[O-])[C@@H](O)[C@H]1O.[H+]
Status: approved, chemically balanced.

Enzymes curated in Swiss-Prot (166 proteins, 166 organisms):
- Neisseria meningitidis serogroup B (strain ATCC BAA-335 / MC58): rlmL (Q9K0V4; experimental; PMID:22210896)
- Acinetobacter baumannii (strain ACICU): rlmL (B2HWX8; by sequence model)
- Acinetobacter baumannii (strain AYE): rlmL (B0VAL5; by sequence model)
- Acinetobacter baumannii (strain SDF): rlmL (B0VLH0; by sequence model)
- Acinetobacter baylyi (strain ATCC 33305 / BD413 / ADP1): rlmL (Q6FCR7; by sequence model)
- Actinobacillus pleuropneumoniae serotype 3 (strain JL03): rlmL (B0BRL8; by sequence model)
- Actinobacillus pleuropneumoniae serotype 5b (strain L20): rlmL (A3MYD2; by sequence model)
- Actinobacillus pleuropneumoniae serotype 7 (strain AP76): rlmL (B3GZQ0; by sequence model)
- Actinobacillus succinogenes (strain ATCC 55618 / DSM 22257 / CCUG 43843 / 130Z): rlmL (A6VMR3; by sequence model)
- Aeromonas hydrophila subsp. hydrophila (strain ATCC 7966 / DSM 30187 / BCRC 13018 / CCUG 14551 / JCM 1027 / KCTC 2358 / NCIMB 9240 / NCTC 8049): rlmL (A0KKK7; by sequence model)
- Aeromonas salmonicida (strain A449): rlmL (A4SME4; by sequence model)
- Alcanivorax borkumensis (strain ATCC 700651 / DSM 11573 / NCIMB 13689 / SK2): rlmL (Q0VQU5; by sequence model)
- Aliivibrio fischeri (strain ATCC 700601 / ES114) (Vibrio fischeri): rlmL (Q5E5B4; by sequence model)
- Aliivibrio fischeri (strain MJ11) (Vibrio fischeri): rlmL (B5FE19; by sequence model)
- Aliivibrio salmonicida (strain LFI1238) (Vibrio salmonicida (strain LFI1238)): rlmL (B6ELD3; by sequence model)
- Alkalilimnicola ehrlichii (strain ATCC BAA-1101 / DSM 17681 / MLHE-1): rlmL (Q0A793; by sequence model)
- Allochromatium vinosum (strain ATCC 17899 / DSM 180 / NBRC 103801 / NCIMB 10441 / D) (Chromatium vinosum): rlmL (Q1W3E0; by sequence model)
- Alteromonas mediterranea (strain DSM 17117 / CIP 110805 / LMG 28347 / Deep ecotype): rlmL (B4RZ48; by sequence model)
- Buchnera aphidicola subsp. Acyrthosiphon pisum (strain APS) (Acyrthosiphon pisum symbiotic bacterium): rlmL (P57444; by sequence model)
- Buchnera aphidicola subsp. Schizaphis graminum (strain Sg): rlmL (Q8K9I4; by sequence model)
- Cellvibrio japonicus (strain Ueda107) (Pseudomonas fluorescens subsp. cellulosa): rlmL (B3PIL6; by sequence model)
- Chromohalobacter israelensis (strain ATCC BAA-138 / DSM 3043 / CIP 106854 / NCIMB 13768 / 1H11) (Chromohalobacter salexigens): rlmL (Q1QXV9; by sequence model)
- Citrobacter koseri (strain ATCC BAA-895 / CDC 4225-83 / SGSC4696): rlmL (A8AID1; by sequence model)
- Colwellia psychrerythraea (strain 34H / ATCC BAA-681) (Vibrio psychroerythus): rlmL (Q47Z09; by sequence model)
- Cronobacter sakazakii (strain ATCC BAA-894) (Enterobacter sakazakii): rlmL (A7MEX5; by sequence model)
- Desulfotalea psychrophila (strain LSv54 / DSM 12343): rlmL (Q6AQA5; by sequence model)
- Dichelobacter nodosus (strain VCS1703A): rlmL (A5EX48; by sequence model)
- Ectopseudomonas mendocina (strain ymp) (Pseudomonas mendocina): rlmL (A4XWP8; by sequence model)
- Enterobacter sp. (strain 638): rlmL (A4W8W0; by sequence model)
- Erwinia tasmaniensis (strain DSM 17950 / CFBP 7177 / CIP 109463 / NCPPB 4357 / Et1/99): rlmL (B2VDF6; by sequence model)
- Escherichia coli (strain ATCC 8739 / DSM 1576 / NBRC 3972 / NCIMB 8545 / WDCM 00012 / Crooks): rlmL (B1IVY4; by sequence model)
- Escherichia coli (strain K12 / DH10B): rlmL (B1X8Q2; by sequence model)
- Escherichia coli (strain K12): rlmL (P75864)
- Escherichia coli (strain SMS-3-5 / SECEC): rlmL (B1LJR4; by sequence model)
- Escherichia coli (strain UTI89 / UPEC): rlmL (Q1RDR6; by sequence model)
- Escherichia coli O139:H28 (strain E24377A / ETEC): rlmL (A7ZK52; by sequence model)
- Escherichia coli O157:H7: rlmL (Q8XDB2; by sequence model)
- Escherichia coli O157:H7 (strain EC4115 / EHEC): rlmL (B5YT79; by sequence model)
- Escherichia coli O1:K1 / APEC: rlmL (A1A9L8; by sequence model)
- Escherichia coli O6:H1 (strain CFT073 / ATCC 700928 / UPEC): rlmL (Q8FJ88; by sequence model)
- Escherichia coli O6:K15:H31 (strain 536 / UPEC): rlmL (Q0TJB3; by sequence model)
- Escherichia coli O9:H4 (strain HS): rlmL (A7ZYQ0; by sequence model)
- Francisella philomiragia subsp. philomiragia (strain ATCC 25017 / CCUG 19701 / FSC 153 / O#319-036): rlmL (B0U0U4; by sequence model)
- Francisella tularensis subsp. holarctica (strain FTNF002-00 / FTA): rlmL (A7NCY2; by sequence model)
- Francisella tularensis subsp. holarctica (strain LVS): rlmL (Q2A2U4; by sequence model)
- Francisella tularensis subsp. holarctica (strain OSU18): rlmL (Q0BLC3; by sequence model)
- Francisella tularensis subsp. mediasiatica (strain FSC147): rlmL (B2SGG3; by sequence model)
- Francisella tularensis subsp. novicida (strain ATCC 15482 / CCUG 33449 / U112): rlmL (A0Q621; by sequence model)
- Francisella tularensis subsp. tularensis (strain FSC 198): rlmL (Q14HS5; by sequence model)
- Francisella tularensis subsp. tularensis (strain SCHU S4 / Schu 4): rlmL (Q5NGC3; by sequence model)
- Francisella tularensis subsp. tularensis (strain WY96-3418): rlmL (A4IXN4; by sequence model)
- Haemophilus ducreyi (strain 35000HP / ATCC 700724): rlmL (Q7VP04; by sequence model)
- Haemophilus influenzae (strain 86-028NP): rlmL (Q4QP66; by sequence model)
- Haemophilus influenzae (strain ATCC 51907 / DSM 11121 / KW20 / Rd): rlmL (P44524; by sequence model)
- Haemophilus influenzae (strain PittEE): rlmL (A5UB28; by sequence model)
- Haemophilus influenzae (strain PittGG): rlmL (A5UFS2; by sequence model)
- Hahella chejuensis (strain KCTC 2396): rlmL (Q2SCH1; by sequence model)
- Histophilus somni (strain 129Pt) (Haemophilus somnus): rlmL (Q0I4C6; by sequence model)
- Histophilus somni (strain 2336) (Haemophilus somnus): rlmL (B0UUM5; by sequence model)
- Hydrogenovibrio crunogenus (strain DSM 25203 / XCL-2) (Thiomicrospira crunogena): rlmL (Q31IC8; by sequence model)
- Idiomarina loihiensis (strain ATCC BAA-735 / DSM 15497 / L2-TR): rlmL (Q5QX63; by sequence model)
- Klebsiella pneumoniae subsp. pneumoniae (strain ATCC 700721 / MGH 78578): rlmL (A6T742; by sequence model)
- Klebsiella variicola (strain 342) (Klebsiella pneumoniae): rlmL (B5XY56; by sequence model)
- Legionella pneumophila (strain Corby): rlmL (A5I9H3; by sequence model)
- Legionella pneumophila (strain Lens): rlmL (Q5X0J6; by sequence model)
- Legionella pneumophila (strain Paris): rlmL (Q5X969; by sequence model)
- Legionella pneumophila subsp. pneumophila (strain Philadelphia 1 / ATCC 33152 / DSM 7513): rlmL (Q5ZZI8; by sequence model)
- Magnetococcus marinus (strain ATCC BAA-1437 / JCM 17883 / MC-1): rlmL (A0L8B5; by sequence model)
- Mannheimia succiniciproducens (strain KCTC 0769BP / MBEL55E): rlmL (Q65UK6; by sequence model)
- Marinobacter nauticus (strain ATCC 700491 / DSM 11845 / VT8) (Marinobacter aquaeolei): rlmL (A1TZG2; by sequence model)
- Marinomonas sp. (strain MWYL1): rlmL (A6VW36; by sequence model)
- Methylococcus capsulatus (strain ATCC 33009 / NCIMB 11132 / Bath): rlmL (Q60AX5; by sequence model)
- Pasteurella multocida (strain Pm70): rlmL (Q9CNW9; by sequence model)
- Pectobacterium atrosepticum (strain SCRI 1043 / ATCC BAA-672) (Erwinia carotovora subsp. atroseptica): rlmL (Q6D459; by sequence model)
- Photobacterium profundum (strain SS9): rlmL (Q6LRA0; by sequence model)
- Photorhabdus laumondii subsp. laumondii (strain DSM 15139 / CIP 105565 / TT01) (Photorhabdus luminescens subsp. laumondii): rlmL (Q7N612; by sequence model)
- Proteus mirabilis (strain HI4320): rlmL (B4EVC6; by sequence model)
- Pseudoalteromonas atlantica (strain T6c / ATCC BAA-1087): rlmL (Q15UB5; by sequence model)
- Pseudoalteromonas translucida (strain TAC 125): rlmL (Q3IGZ3; by sequence model)
- Pseudomonas aeruginosa (strain ATCC 15692 / DSM 22644 / CIP 104116 / JCM 14847 / LMG 12228 / 1C / PRS 101 / PAO1): rlmL (Q9HZG0; by sequence model)
- Pseudomonas entomophila (strain DSM 28517 / CCUG 61470 / CECT 7985 / L48): rlmL (Q1ICL2; by sequence model)
- Pseudomonas fluorescens (strain ATCC BAA-477 / NRRL B-23932 / Pf-5): rlmL (Q4KFI6; by sequence model)
- Pseudomonas fluorescens (strain Pf0-1): rlmL (Q3KFC5; by sequence model)
- Pseudomonas paraeruginosa (strain DSM 24068 / PA7) (Pseudomonas aeruginosa (strain PA7)): rlmL (A6V328; by sequence model)
- Pseudomonas putida (strain ATCC 47054 / DSM 6125 / CFBP 8728 / NCIMB 11950 / KT2440): rlmL (Q88L39; by sequence model)
- Pseudomonas putida (strain ATCC 700007 / DSM 6899 / JCM 31910 / BCRC 17059 / LMG 24140 / F1): rlmL (A5W6K7; by sequence model)
- Pseudomonas putida (strain GB-1): rlmL (B0KG92; by sequence model)
- Pseudomonas putida (strain W619): rlmL (B1J5B7; by sequence model)
- Pseudomonas savastanoi pv. phaseolicola (strain 1448A / Race 6) (Pseudomonas syringae pv. phaseolicola (strain 1448A / Race 6)): rlmL (Q48JX8; by sequence model)
- Pseudomonas syringae pv. syringae (strain B728a): rlmL (Q4ZUM1; by sequence model)
- Pseudomonas syringae pv. tomato (strain ATCC BAA-871 / DC3000): rlmL (Q883N9; by sequence model)
- Psychrobacter arcticus (strain DSM 17307 / VKM B-2377 / 273-4): rlmL (Q4FTN9; by sequence model)
- Psychrobacter cryohalolentis (strain ATCC BAA-1226 / DSM 17306 / VKM B-2378 / K5): rlmL (Q1QCP8; by sequence model)
- Psychrobacter sp. (strain PRwf-1): rlmL (A5WGC0; by sequence model)
- Psychromonas ingrahamii (strain DSM 17664 / CCUG 51855 / 37): rlmL (A1SX09; by sequence model)
- Saccharophagus degradans (strain 2-40 / ATCC 43961 / DSM 17024): rlmL (Q21JW7; by sequence model)
- Salmonella agona (strain SL483): rlmL (B5F1U5; by sequence model)
- Salmonella arizonae (strain ATCC BAA-731 / CDC346-86 / RSK2980): rlmL (A9MHU0; by sequence model)
- Salmonella choleraesuis (strain SC-B67): rlmL (Q57QU1; by sequence model)
- Salmonella dublin (strain CT_02021853): rlmL (B5FQZ1; by sequence model)
- Salmonella enteritidis PT4 (strain P125109): rlmL (B5QZF1; by sequence model)
- Salmonella gallinarum (strain 287/91 / NCTC 13346): rlmL (B5R6B4; by sequence model)
- Salmonella heidelberg (strain SL476): rlmL (B4TDY8; by sequence model)
- Salmonella newport (strain SL254): rlmL (B4T1Z1; by sequence model)
- Salmonella paratyphi A (strain AKU_12601): rlmL (B5BBL9; by sequence model)
- Salmonella paratyphi A (strain ATCC 9150 / SARB42): rlmL (Q5PGE3; by sequence model)
- Salmonella paratyphi B (strain ATCC BAA-1250 / SPB7): rlmL (A9N6Y0; by sequence model)
- Salmonella schwarzengrund (strain CVM19633): rlmL (B4TRX1; by sequence model)
- Salmonella typhi: rlmL (Q8Z7S6; by sequence model)
- Salmonella typhimurium (strain LT2 / SGSC1412 / ATCC 700720): rlmL (Q8ZQ73; by sequence model)
- Serratia proteamaculans (strain 568): rlmL (A8GCK7; by sequence model)
- Shewanella amazonensis (strain ATCC BAA-1098 / SB2B): rlmL (A1S601; by sequence model)
- Shewanella baltica (strain OS155 / ATCC BAA-1091): rlmL (A3D5Q0; by sequence model)
- Shewanella baltica (strain OS185): rlmL (A6WPK6; by sequence model)
- Shewanella baltica (strain OS195): rlmL (A9L591; by sequence model)
- Shewanella denitrificans (strain OS217 / ATCC BAA-1090 / DSM 15013): rlmL (Q12LC6; by sequence model)
- Shewanella frigidimarina (strain NCIMB 400): rlmL (Q07ZR3; by sequence model)
- Shewanella halifaxensis (strain HAW-EB4): rlmL (B0TIX7; by sequence model)
- Shewanella loihica (strain ATCC BAA-1088 / PV-4): rlmL (A3QDY0; by sequence model)
- Shewanella oneidensis (strain ATCC 700550 / JCM 31522 / CIP 106686 / LMG 19005 / NCIMB 14063 / MR-1): rlmL (Q8EFW4; by sequence model)
- Shewanella pealeana (strain ATCC 700345 / ANG-SQ1): rlmL (A8H3Y1; by sequence model)
- Shewanella putrefaciens (strain CN-32 / ATCC BAA-453): rlmL (A4Y5X4; by sequence model)
- Shewanella sediminis (strain HAW-EB3): rlmL (A8FW59; by sequence model)
- Shewanella sp. (strain ANA-3): rlmL (A0KVL6; by sequence model)
- Shewanella sp. (strain MR-4): rlmL (Q0HJZ9; by sequence model)
- Shewanella sp. (strain MR-7): rlmL (Q0HWA0; by sequence model)
- Shewanella sp. (strain W3-18-1): rlmL (A1RKM2; by sequence model)
- Shewanella woodyi (strain ATCC 51908 / MS32): rlmL (B1KDN0; by sequence model)
- Shigella boydii serotype 18 (strain CDC 3083-94 / BS512): rlmL (B2TUD1; by sequence model)
- Shigella boydii serotype 4 (strain Sb227): rlmL (Q31YL1; by sequence model)
- Shigella dysenteriae serotype 1 (strain Sd197): rlmL (Q32HV8; by sequence model)
- Shigella flexneri: rlmL (Q83RX5; by sequence model)
- Shigella flexneri serotype 5b (strain 8401): rlmL (Q0T686; by sequence model)
- Shigella sonnei (strain Ss046): rlmL (Q3Z3H3; by sequence model)
- Sodalis glossinidius (strain morsitans): rlmL (Q2NU80; by sequence model)
- Stenotrophomonas maltophilia (strain K279a): rlmL (B2FJ58; by sequence model)
- Stenotrophomonas maltophilia (strain R551-3): rlmL (B4SQ79; by sequence model)
- Stutzerimonas stutzeri (strain A1501) (Pseudomonas stutzeri): rlmL (A4VM39; by sequence model)
- Syntrophotalea carbinolica (strain DSM 2380 / NBRC 103641 / GraBd1) (Pelobacter carbinolicus): rlmL (Q3A2U5; by sequence model)
- Vibrio campbellii (strain ATCC BAA-1116): rlmL (A7N0M8; by sequence model)
- Vibrio cholerae serotype O1 (strain ATCC 39315 / El Tor Inaba N16961): rlmL (Q9KRZ5; by sequence model)
- Vibrio cholerae serotype O1 (strain ATCC 39541 / Classical Ogawa 395 / O395): rlmL (A5F836; by sequence model)
- Vibrio parahaemolyticus serotype O3:K6 (strain RIMD 2210633): rlmL (Q87PC0; by sequence model)
- Vibrio vulnificus (strain YJ016): rlmL (Q7MKX1; by sequence model)
- Xanthomonas campestris pv. campestris (strain 8004): rlmL (Q4UT85; by sequence model)
- Xanthomonas campestris pv. campestris (strain ATCC 33913 / DSM 3586 / NCPPB 528 / LMG 568 / P 25): rlmL (Q8PAE0; by sequence model)
- Xanthomonas campestris pv. campestris (strain B100): rlmL (B0RV07; by sequence model)
- Xanthomonas citri pv. citri (strain 306): rlmL (Q8PM40; by sequence model)
- Xanthomonas euvesicatoria pv. vesicatoria (strain 85-10) (Xanthomonas campestris pv. vesicatoria): rlmL (Q3BV47; by sequence model)
- Xanthomonas oryzae pv. oryzae (strain KACC10331 / KXO85): rlmL (Q5H029; by sequence model)
- Xanthomonas oryzae pv. oryzae (strain MAFF 311018): rlmL (Q2P309; by sequence model)
- Xanthomonas oryzae pv. oryzae (strain PXO99A): rlmL (B2SIS8; by sequence model)
- Xylella fastidiosa (strain 9a5c): rlmL (Q9PA69; by sequence model)
- Xylella fastidiosa (strain M12): rlmL (B0U5Z5; by sequence model)
- Xylella fastidiosa (strain M23): rlmL (B2IA87; by sequence model)
- Xylella fastidiosa (strain Temecula1 / ATCC 700964): rlmL (Q87A16; by sequence model)
- Yersinia enterocolitica serotype O:8 / biotype 1B (strain NCTC 13174 / 8081): rlmL (A1JMQ6; by sequence model)
- Yersinia pestis: rlmL (Q7CHK7; by sequence model)
- Yersinia pestis (strain Pestoides F): rlmL (A4TMZ0; by sequence model)
- Yersinia pestis bv. Antiqua (strain Angola): rlmL (A9R7L5; by sequence model)
- Yersinia pestis bv. Antiqua (strain Antiqua): rlmL (Q1CA41; by sequence model)
- Yersinia pestis bv. Antiqua (strain Nepal516): rlmL (Q1CGJ3; by sequence model)
- Yersinia pseudotuberculosis serotype I (strain IP32953): rlmL (Q66CG1; by sequence model)
- Yersinia pseudotuberculosis serotype IB (strain PB1/+): rlmL (B2JYS1; by sequence model)
- Yersinia pseudotuberculosis serotype O:1b (strain IP 31758): rlmL (A7FJT9; by sequence model)
- Yersinia pseudotuberculosis serotype O:3 (strain YPIII): rlmL (B1JQR7; by sequence model)

Literature: PMID:17010378

Enzyme classification: EC 2.1.1.173, 23S rRNA (guanine(2445)-N(2))-methyltransferase
Gene Ontology function: GO:0052915 23S rRNA (guanine(2445)-N(2))-methyltransferase activity
Cross-references: EcoCyc RXN-11574; MetaCyc RXN-11574; KEGG R07234
Rhea entry RHEA:42740.
